Pcdh17 (MGI:MGI:2684924)
Organism: Mus musculus
Type: Gene Ontology causal activity model

Annotated activities:
- Pcdh17 acts causally upstream of or within regulation of synaptic vesicle clustering [mutant phenotype: PMID 23684785]
- Pcdh17 acts causally upstream of or within presynaptic active zone assembly [mutant phenotype: PMID 23684785]
- Pcdh17 acts causally upstream of or within adult behavior [mutant phenotype: PMID 23684785]
- Pcdh17 acts causally upstream of or within negative regulation of synaptic transmission [mutant phenotype: PMID 23684785]